Reaction: a reduced two electron carrier + 3-dehydro-2,22,25-deoxyecdysone = 2,22,25-trideoxyecdysone + Acceptor
Not balanced or not checked.
Compounds:
- a reduced two electron carrier (MNXM36; metacycM:Donor-H2), H4*, charge 0, SMILES [H][*]([H])([H])[H]
- 3-dehydro-2,22,25-deoxyecdysone (MNXM5425; chebi:80541), C27H42O3, charge 0, SMILES CC(C)CCC[C@@H](C)[C@H]1CC[C@@]2(O)C3=CC(=O)[C@@H]4CC(=O)CC[C@]4(C)[C@H]3CC[C@]12C
- 2,22,25-trideoxyecdysone (MNXM6663; chebi:19290), C27H44O3, charge 0, SMILES CC(C)CCC[C@@H](C)[C@H]1CC[C@@]2(O)C3=CC(=O)[C@@H]4C[C@@H](O)CC[C@]4(C)[C@H]3CC[C@]12C
- Acceptor (MNXM8975; keggC:C00028)

The same reaction in each source database:
- MetaCyc: 2,22,25-trideoxyecdysone + an oxidized electron carrier <= 3-dehydro-2,22,25-deoxyecdysone + a reduced two electron carrier
- ModelSEED: Diketol + Donor-H2 = 3beta,5beta-Ketodiol + Acceptor

Names: 3-dehydroecdysteroid 3beta-reductase
EC numbers: 1.1.99
Source identifiers: MetaCyc RXN-14676, ModelSEED rxn47867
MetaNetX MNXR118847
